1-Phospho-alpha-D-glucuronate (cpd00880) in ModelSEED biochemistry

formula C6H8O10P, charge -3, mass 272.0; SMILES O=C([O-])[C@H]1O[C@H](OP(=O)([O-])[O-])[C@H](O)[C@@H](O)[C@@H]1O; InChIKey AIQDYKMWENWVQJ-QIUUJYRFSA-K

Synonyms: 1-O-phosphonato-alpha-D-glucuronate; 1-phosphonato-alpha-D-glucuronate; 1-phosphonato-alpha-D-glucuronate trianion; D-Glucuronate 1-phosphate; D-glucuronate-1-P; D-glucuronate-1-phosphate; alpha-D-glucuronate 1-phosphate; glucuronate-1-P

KEGG C05385; MetaCyc CPD-510; ChEBI 57897; BiGG glcur1p

Formed in:
- ATP + Glucuronate <=> ADP + H+ + 1-Phospho-alpha-D-glucuronate (rxn01076, EC 2.7.1.43)
- ATP + beta-D-Glucuronic acid <=> ADP + H+ + 1-Phospho-alpha-D-glucuronate (rxn15209, EC 2.7.1.43)
- ATP + GLUCURONATE <=> ADP + H+ + 1-Phospho-alpha-D-glucuronate (rxn19822, EC 2.7.1.43)
- 1-Phospho-alpha-D-glucuronate [inside] <=> 1-Phospho-alpha-D-glucuronate [outside] (rxn33466)
- H2O + UDPglucuronate => 2 H+ + UMP + 1-Phospho-alpha-D-glucuronate (rxn49892)
Consumed in:
- UTP + H+ + 1-Phospho-alpha-D-glucuronate <=> PPi + UDPglucuronate (rxn01005, EC 2.7.7.44)